BioModels MODEL1804240001: Gnügge2016 - Synthetic switch Open loop circuit in yeast

This model was used to describe the behaviour of the synthetic open loop circuit in yeast, published in [1]. The accompanying script will simulate the model as used in main Figure 2c. Additional scaling and preprocessing was done to compare the model with data used in the experiment and can be obtained from the authors upon request.
[1] Gnügge, Robert, et al. "An Orthogonal Permease–Inducer–Repressor Feedback Loop Shows Bistability." ACS synthetic biology 5.10 (2016): 1098-1107.

Compartments: cell (size 70)

Species
- L0: symbol mwbba24fc3_2fe3_4c80_8849_ecc19b706e5e; initial 0
- L1: symbol mw86b40ef7_8410_49cf_a8aa_78c04aeb59fe; initial 0
- L2: symbol mwc3a88ed7_a7f0_4556_95dd_d63b957bb3f9; initial 0
- IPTGint: symbol mw03d5c598_4294_45c7_bfca_9b1e0ead7363; initial 0
- Cit: symbol mw36f15b74_e270_4ba6_8126_1c4ad9ec4d5d; initial 0
- G2: symbol mw3f8a547b_19a2_4959_8b22_96a41a5b3c4e; initial 1
- G2_1: symbol mw9e3ad5f0_634e_4a3e_83c5_0d63f0b61e6f; initial 0
- G2_2: symbol mw8a7c9a1c_d335_42d2_8bb2_3d5acd798b39; initial 0
- Lac12: symbol mw36e1fc8c_1e52_4e0e_b71f_264bc57c306a; initial 0
- Lac12m: symbol mw7ea2aa32_58b0_4408_b6e0_26160740b4db; initial 0
- G1: symbol mw15484767_928c_421c_ba8f_ec0dc787dca7; initial 1
- y: symbol mw736ba22a_ca11_4e3b_b0fa_40b12300cbdd; initial 0

Reactions
1. Production_of_LacI: (nothing) => L0
   rate = mwa9fbd266_05a9_44c6_8e0a_ed4f1ab25e8c * mwae693f31_e19b_4e02_864c_84011f0f5eca
2. LacI_binds_Gene: L0 + G2 => G2_1
   rate = 2 * mwac53d84e_ca67_4083_930f_ff6666863248 * mwbba24fc3_2fe3_4c80_8849_ecc19b706e5e * mw3f8a547b_19a2_4959_8b22_96a41a5b3c4e
3. reverse_of_LacI_binds_Gene: G2_1 => G2 + L0
   rate = mw5f3895ff_555a_470c_b1dc_7c7ed1914fdd * mw9e3ad5f0_634e_4a3e_83c5_0d63f0b61e6f
4. LacI_binds_G2_1: L0 + G2_1 => G2_2
   rate = mwac53d84e_ca67_4083_930f_ff6666863248 * mwbba24fc3_2fe3_4c80_8849_ecc19b706e5e * mw9e3ad5f0_634e_4a3e_83c5_0d63f0b61e6f
5. reverse_of_LacI_binds_G2_1: G2_2 => G2_1 + L0
   rate = 2 * mw5f3895ff_555a_470c_b1dc_7c7ed1914fdd * mw8a7c9a1c_d335_42d2_8bb2_3d5acd798b39
6. LacI_binds_IPTGint: L0 + IPTGint => L1
   rate = 2 * mwf985f751_216a_4ef9_823a_9b83a9d18905 * mwbba24fc3_2fe3_4c80_8849_ecc19b706e5e * mw03d5c598_4294_45c7_bfca_9b1e0ead7363
7. reverse_of_LacI_binds_IPTGint: L1 => IPTGint + L0
   rate = mwe872f69d_4283_4024_bd6e_844e1eb04884 * mw86b40ef7_8410_49cf_a8aa_78c04aeb59fe
8. dimer_complex_of_LacI_and_IPTG: L1 + IPTGint => L2
   rate = mwf985f751_216a_4ef9_823a_9b83a9d18905 * mw86b40ef7_8410_49cf_a8aa_78c04aeb59fe * mw03d5c598_4294_45c7_bfca_9b1e0ead7363
9. reverse_of_dimerisation: L2 => L1 + IPTGint
   rate = 2 * mwe872f69d_4283_4024_bd6e_844e1eb04884 * mwc3a88ed7_a7f0_4556_95dd_d63b957bb3f9
10. production of citrine: G2 => Cit + G2
   rate = mw579f6f6e_833e_49ee_8899_6240833fe75c * mw9e2bcea2_49f6_4940_b289_d468cd56f97d * mw3f8a547b_19a2_4959_8b22_96a41a5b3c4e
11. IPTG uptake: Lac12m => IPTGint + Lac12m
   rate = mw9d95d760_fbf7_4621_8cf8_17709231b31a * mw7ea2aa32_58b0_4408_b6e0_26160740b4db * mw746ce1f1_e37b_4408_8dd0_2f80b65d2761 / (mw666e418a_3701_4601_87ba_de81c74a0fea + mw746ce1f1_e37b_4408_8dd0_2f80b65d2761)
12. diffusion ofIPTG: IPTGint => (nothing)
   rate = mwef03a506_dc45_4688_9406_e4a5da516e6f * mwd245e7bf_fded_4de9_9d28_4f76461d0e77 * mw03d5c598_4294_45c7_bfca_9b1e0ead7363
13. leaky: G2_1 => Cit + G2_1
   rate = mw95de5566_e671_489b_a419_976fb1bf88d1 * mw9e2bcea2_49f6_4940_b289_d468cd56f97d * mw9e3ad5f0_634e_4a3e_83c5_0d63f0b61e6f * mw579f6f6e_833e_49ee_8899_6240833fe75c
14. leaky 2: G2_2 => Cit + G2_2
   rate = mw95de5566_e671_489b_a419_976fb1bf88d1 * mw9e2bcea2_49f6_4940_b289_d468cd56f97d * mw8a7c9a1c_d335_42d2_8bb2_3d5acd798b39 * mw579f6f6e_833e_49ee_8899_6240833fe75c
15. degradation: G2_1 => G2
   rate = mwd245e7bf_fded_4de9_9d28_4f76461d0e77 * mw9e3ad5f0_634e_4a3e_83c5_0d63f0b61e6f
16. degradarion 2: G2_2 => G2_1
   rate = 2 * mwd245e7bf_fded_4de9_9d28_4f76461d0e77 * mw8a7c9a1c_d335_42d2_8bb2_3d5acd798b39
17. degradation 3: L0 => (nothing)
   rate = mwd245e7bf_fded_4de9_9d28_4f76461d0e77 * mwbba24fc3_2fe3_4c80_8849_ecc19b706e5e
18. degradation 4: L1 => IPTGint
   rate = mwd245e7bf_fded_4de9_9d28_4f76461d0e77 * mw86b40ef7_8410_49cf_a8aa_78c04aeb59fe
19. degradation 5: L2 => IPTGint + IPTGint
   rate = mwd245e7bf_fded_4de9_9d28_4f76461d0e77 * mwc3a88ed7_a7f0_4556_95dd_d63b957bb3f9
20. degradation 6: Cit => (nothing)
   rate = mwd245e7bf_fded_4de9_9d28_4f76461d0e77 * mw36f15b74_e270_4ba6_8126_1c4ad9ec4d5d
21. Lac12 transport: Lac12 => Lac12m
   rate = mw40bee36f_0862_4b7d_8933_81c893be1e74 * mw36e1fc8c_1e52_4e0e_b71f_264bc57c306a
22. Lac12 constituitive: G1 => Lac12 + G1
   rate = mw490d1714_e3ab_43ab_85f1_d9bfbf70f7bc * mw15484767_928c_421c_ba8f_ec0dc787dca7
23. Lac12 degradation: Lac12 => (nothing)
   rate = mwd245e7bf_fded_4de9_9d28_4f76461d0e77 * mw36e1fc8c_1e52_4e0e_b71f_264bc57c306a
24. Lac12m degradation: Lac12m => (nothing)
   rate = mwd245e7bf_fded_4de9_9d28_4f76461d0e77 * mw7ea2aa32_58b0_4408_b6e0_26160740b4db

Rules and equations
- 0 = mw736ba22a_ca11_4e3b_b0fa_40b12300cbdd - mw7c798135_2808_4fed_9ea6_3d4c3a1ba61d * mw7ea2aa32_58b0_4408_b6e0_26160740b4db

Parameters
mwa9fbd266_05a9_44c6_8e0a_ed4f1ab25e8c (klaci) = 0.005 molecule/second; mwac53d84e_ca67_4083_930f_ff6666863248 (k1) = 0.00027 1/(molecule*second); mw5f3895ff_555a_470c_b1dc_7c7ed1914fdd (k_1) = 0.005 1/second; mwf985f751_216a_4ef9_823a_9b83a9d18905 (k2) = 2.78e-06 1/(molecule*second); mwe872f69d_4283_4024_bd6e_844e1eb04884 (k_2) = 0.012 1/second; mw9e2bcea2_49f6_4940_b289_d468cd56f97d (kc) = 0.05 1/second; mwef03a506_dc45_4688_9406_e4a5da516e6f (kout) = 5; mwd245e7bf_fded_4de9_9d28_4f76461d0e77 (kd) = 7.7e-05 1/second; mw490d1714_e3ab_43ab_85f1_d9bfbf70f7bc (klac12) = 0.05 1/second; mw9d95d760_fbf7_4621_8cf8_17709231b31a (kcat) = 3.57 1/second; mw666e418a_3701_4601_87ba_de81c74a0fea (Km) = 2800 molarity; mw746ce1f1_e37b_4408_8dd0_2f80b65d2761 (IPTGext) = 1000 molarity
mw40bee36f_0862_4b7d_8933_81c893be1e74 (ktp1) = 0.00054 1/second; mw7c798135_2808_4fed_9ea6_3d4c3a1ba61d (scale_molec) = 27.185 AU/molecule; mw95de5566_e671_489b_a419_976fb1bf88d1 (lk) = 1e-10; mwae693f31_e19b_4e02_864c_84011f0f5eca (scale_lacI) = 1.6; mw579f6f6e_833e_49ee_8899_6240833fe75c (scale_Citrine) = 0.869